A compound

Properties
* Formula: C15H14O6
* Exact mass: 290.0790
* Mol weight: 290.27

Reactions
* this compound + NADP+ <=> Fustin + NADPH + H+ (R07999, EC 1.1.1.219)
* this compound <=> Fustin (R08001)

Pathways
* Flavonoid biosynthesis (map00941)

Classification
* Lipids > PK  Polyketides > PK12 Flavonoids > PK1202 Flavans, Flavanols and Leucoanthocyanidins
* Phytochemical compounds > Flavonoids > Flavonoids > Flavan 3,4-diols

This compound is Fisetinidol-4beta-ol.
KEGG compound C09736
Also called: (-)-Mollisacacidin; Fisetinin-3,4-diol; 5-Deoxyleucocyanidin

Cross-references
* CAS: 967-30-6
* PubChem: 11924
* ChEBI: 5067
* LIPIDMAPS: LMPK12020178
* KNApSAcK: C00000962
* NIKKAJI: J2.019.002G
